# OF-1
Type: synthetic organic

Targets:
- bromodomain and PHD finger containing 1 [BRPF1] (binding; pKd 7.0; human)
- bromodomain and PHD finger containing 3 [BRPF3] (binding; pKd 5.6; human)